Reaction: H2O + Thymolphthalein monophosphate <-> Phosphate + Thymolphthalein (SABIO-RK)
MetaNetX Reaction: MNXR133670

Homo sapiens: acid phosphatase (EC 3.1.3.2), ACP3 (P15309). Source: Purification and characterization of a new human prostatic acid phosphatase isoenzyme (PMID 6404297).
  H2O + Thymolphthalein monophosphate => Phosphate + Thymolphthalein; tissue prostate fluid; rate law Michaelis-Menten; pH 5.5, 37 °C; Km(Thymolphthalein monophosphate) 0.0011 M
  H2O + Thymolphthalein monophosphate => Thymolphthalein + Phosphate; tissue prostate fluid; rate law Michaelis-Menten; pH 5.5, 37 °C; Km(Thymolphthalein monophosphate) 0.00053 M